L-isoleucine biosynthesis in Pseudomonas syringae pv. syringae (strain B728a)

Class: Amino-acid biosynthesis

Sub-pathway: L-isoleucine from 2-oxobutanoate
Step 2 of 4: Ketol-acid reductoisomerase (NADP(+)), gene ilvC (Psyr_0848), UniProt Q4ZY66, EC 1.1.1.86
  (2R)-2,3-dihydroxy-3-methylbutanoate + NADP(+) = (2S)-2-acetolactate + NADPH + H(+) [RHEA:22068]
  (2R,3R)-2,3-dihydroxy-3-methylpentanoate + NADP(+) = (S)-2-ethyl-2-hydroxy-3-oxobutanoate + NADPH + H(+) [RHEA:13493]
  Cofactors: Mg(2+)
  Function: Involved in the biosynthesis of branched-chain amino acids (BCAA). Catalyzes an alkyl-migration followed by a ketol-acid reduction of (S)-2-acetolactate (S2AL) to yield (R)-2,3-dihydroxy-isovalerate. In the isomerase reaction, S2AL is rearranged via a Mg-dependent methyl migration to produce 3-hydroxy-3-methyl-2-ketobutyrate (HMKB). In the reductase reaction, this 2-ketoacid undergoes a metal-dependent reduction by NADPH to yield (R)-2,3-dihydroxy-isovalerate.
  Evidence for the pathway: by sequence model
Step 3 of 4: Dihydroxy-acid dehydratase, gene ilvD (Psyr_0469), UniProt Q4ZZ83, EC 4.2.1.9
  (2R)-2,3-dihydroxy-3-methylbutanoate => 3-methyl-2-oxobutanoate + H2O [RHEA:24809]
  (2R,3R)-2,3-dihydroxy-3-methylpentanoate => (S)-3-methyl-2-oxopentanoate + H2O [RHEA:27694]
  Cofactors: [2Fe-2S] cluster, Mg(2+)
  Function: Functions in the biosynthesis of branched-chain amino acids. Catalyzes the dehydration of (2R,3R)-2,3-dihydroxy-3-methylpentanoate (2,3-dihydroxy-3-methylvalerate) into 2-oxo-3-methylpentanoate (2-oxo-3-methylvalerate) and of (2R)-2,3-dihydroxy-3-methylbutanoate (2,3-dihydroxyisovalerate) into 2-oxo-3-methylbutanoate (2-oxoisovalerate), the penultimate precursor to L-isoleucine and L-valine, respectively.
  Evidence for the pathway: by sequence model
